Organism: Homo sapiens

Regulation collected from pathway and interaction resources:
1. ROCK1 (Rho-associated protein kinase 1) activates [this gene product] [Adhesome, HPRD, HPRD-phos, PhosphoSite, SIGNOR, iPTMnet; PMID 16862148, 26359494]
2. RAC1 (Ras-related C3 botulinum toxin substrate 1) inhibits [this gene product] [Adhesome; PMID 15611138]
3. Signalling regulators without a cited paper, each activates [this gene product]: MDM2, TP53 [Wang]
4. hsa-miR-145 targets the mRNA of [this gene product] [miRTarBase; PMID 34729245]
5. hsa-miR-21 targets the mRNA of [this gene product] [miRTarBase; PMID 35812178]
6. Phosphorylation at Ser391 by ROCK1 [HPRD, KEA, PhosphoSite, SIGNOR; PMID 16862148]
7. Phosphorylation at Ser402 by ROCK1 [HPRD, KEA, PhosphoSite, SIGNOR; PMID 16862148]
8. Phosphorylation at Ser413 by ROCK1 [HPRD, KEA, PhosphoSite, SIGNOR; PMID 16862148]
9. Phosphorylation at Ser415 by ROCK1 [HPRD, KEA, PhosphoSite, SIGNOR; PMID 16862148]
10. Phosphorylation at Ser437 by ROCK1 [HPRD, KEA, PhosphoSite, SIGNOR; PMID 16862148]
11. Phosphorylation at Thr452 by ROCK1 [HPRD, KEA, PhosphoSite, SIGNOR; PMID 16862148]
12. Phosphorylation at Ser573 by ROCK1 [HPRD, KEA, SIGNOR; PMID 16862148]
13. Phosphorylation at Ser574 by ROCK1 [HPRD, KEA, SIGNOR; PMID 16862148]
14. Phosphorylation at Thr575 by ROCK1 [HPRD, KEA, SIGNOR; PMID 16862148]
15. Phosphorylation at Thr576 by ROCK1 [HPRD, KEA, SIGNOR; PMID 16862148]
16. Phosphorylation at Thr577 by ROCK1 [HPRD, KEA, SIGNOR; PMID 16862148]
17. Binding partners, no direction known: ACTB [Adhesome, Wang; PMID 15611138]; FLNA [Adhesome, DIP, HINT, HPRD, IntAct, Lit-BM-17, SPIKE; PMID 16862148, 21926999, 17145710]

Intercellular roles and location: intracellular

Target: ARHGAP24
Identifier: Q8N264
Protein name: Rho GTPase-activating protein 24